capn12 (ZFIN:ZDB-GENE-050419-245)
GO-CAM causal activity model. Organism: Danio rerio.

Annotated activities:
- capn12 acts causally upstream of or within keratinocyte differentiation [mutant phenotype: PMID 27769845]